# 2-dehydro-3,6-dideoxy-6-sulfogluconate aldolase
KEGG ortholog K28634
EC: 4.1.2.58

Reactions catalysed:
* 2-Dehydro-3,6-dideoxy-6-sulfo-D-gluconate <=> (2S)-3-Sulfolactaldehyde + Pyruvate (R11213)

Pathways:
* Sulfoquinovose metabolism (map00566)
* Metabolic pathways (map01100)

Modules:
* Sulfoquinovose degradation, sulfoglycolytic Entner-Doudoroff pathway, sulfoquinovose => (S)-3-sulfolactate (M01050)

Functional classification:
* Enzymes > 4. Lyases > 4.1  Carbon-carbon lyases > 4.1.2  Aldehyde-lyases > 4.1.2.58  2-dehydro-3,6-dideoxy-6-sulfogluconate aldolase

Cross-references:
* COG: COG3836

References:
* Felux AK et al. Entner-Doudoroff pathway for sulfoquinovose degradation in Pseudomonas putida SQ1. Proc Natl Acad Sci U S A 112:E4298-305 (2015) doi:10.1073/pnas.1507049112
